Organism: Homo sapiens
Source: PhosphoSitePlus regulatory sites

Modified sites with a known effect (2):
- S195 phosphorylation: MIQRVNGsLAVSRAL | domain PP2C | function: protein degradation; ubiquitination | note: inhibition of anti-inflammatory response | PMID 23756813
- K326 ubiquitylation: RVEEIMEkSGEEGMP | domain PP2C_C | function: ubiquitination; intracellular localization | note: Yap inhibits ubiquitination and nuclear translocation ; nuclear translocation | PMID 35176871

Protein: PPM1B (protein phosphatase, Mg2+/Mn2+ dependent 1B)
Protein type: EC 3.1.3.16; Motility/polarity/chemotaxis; PHOSPHATASE; Protein phosphatase, Ser/Thr (non-receptor)
UniProt: O75688
